TP53RK (TP53 regulating kinase)
Signalling relations curated in SPIKE. Organism: Homo sapiens.

Interacts with: TPRKB (Y2H) [PMID 16189514, 17145710]; MCC (Y2H) [PMID 17145710]; CALCOCO2 (Y2H) [PMID 16189514, 17145710]